Reaction: 6-hydroxypseudooxynicotine + H2O2 = (S)-6-hydroxynicotine + O2 + H2O
Mass and charge balanced.

The same reaction in each source database:
- KEGG: (S)-6-Hydroxynicotine + H2O + Oxygen <=> 6-Hydroxypseudooxynicotine + Hydrogen peroxide
- MetaCyc: (S)-6-hydroxynicotine + dioxygen + H2O => 6-hydroxypseudooxynicotine + hydrogen peroxide
- Rhea: (S)-6-hydroxynicotine + O2 + H2O = 6-hydroxypseudooxynicotine + H2O2
- ModelSEED: H2O + O2 + (S)-6-Hydroxynicotine = H2O2 + 6-Hydroxypseudooxynicotine

Names: (S)-6-hydroxynicotine:oxygen oxidoreductase; (S)-6-Hydroxynicotine:oxygen oxidoreductase; (S)-6-hydroxynicotine oxidase; 6-hydroxy-L-nicotine oxidase; 6-hydroxy-L-nicotine:oxygen oxidoreductase; L-6-hydroxynicotine oxidase; R03202
EC numbers: 1.5.3.5 ((S)-6-hydroxynicotine oxidase)
Source identifiers: KEGG R03202, MetaCyc S-6-HYDROXYNICOTINE-OXIDASE-RXN, Rhea 11880, ModelSEED rxn02292
MetaNetX MNXR108016
